PFDN5 (prefoldin subunit 5)
Signalling relations curated in SPIKE. Organism: Homo sapiens.

- Interacts with: MAP3K3 (Y2H) [PMID 14743216, 17145710]; VHL (Y2H) [PMID 17145710]; CSH1 (Y2H) [PMID 17145710]; IKBKE (Y2H) [PMID 17145710]